Pathway: adenosylcobalamin biosynthesis
Organism: Listeria monocytogenes serovar 1/2a (strain ATCC BAA-679 / EGD-e)

Class: Cofactor biosynthesis

Member: Cobalamin biosynthesis protein CobD, gene cobD (lmo1192), UniProt Q8Y7S9
  Location: Cell membrane; Multi-pass membrane protein
  Function: Converts cobyric acid to cobinamide by the addition of aminopropanol on the F carboxylic group.
  Evidence for the pathway: by sequence model
Member: Cobyric acid synthase, gene cobQ (lmo1208), UniProt Q8Y7R3
  Function: Catalyzes amidations at positions B, D, E, and G on adenosylcobyrinic A,C-diamide. NH(2) groups are provided by glutamine, and one molecule of ATP is hydrogenolyzed for each amidation.
  Evidence for the pathway: by sequence model

Sub-pathway: cob(II)yrinate a,c-diamide from sirohydrochlorin (anaerobic route)
Step 6 of 10: Cobalt-precorrin-5B C(1)-methyltransferase, gene cbiD (lmo1194), UniProt Q8Y7S7, EC 2.1.1.195
  Co-precorrin-5B + S-adenosyl-L-methionine = Co-precorrin-6A + S-adenosyl-L-homocysteine [RHEA:26285]
  Evidence for the pathway: by sequence model
Step 10 of 10: Cobyrinate a,c-diamide synthase, gene cbiA (lmo1191), UniProt Q8Y7T0, EC 6.3.5.11
  cob(II)yrinate + 2 L-glutamine + 2 ATP + 2 H2O = cob(II)yrinate a,c diamide + 2 L-glutamate + 2 ADP + 2 phosphate + 2 H(+) [RHEA:26289]
  Cofactors: Mg(2+)
  Function: Catalyzes the ATP-dependent amidation of the two carboxylate groups at positions a and c of cobyrinate, using either L-glutamine or ammonia as the nitrogen source.
  Evidence for the pathway: by sequence model

Sub-pathway: adenosylcobalamin from cob(II)yrinate a,c-diamide
Step 7 of 7: Adenosylcobinamide-GDP ribazoletransferase, gene cobS (lmo1148), UniProt Q8Y7X1, EC 2.7.8.26
  alpha-ribazole + adenosylcob(III)inamide-GDP = adenosylcob(III)alamin + GMP + H(+) [RHEA:16049]
  alpha-ribazole 5'-phosphate + adenosylcob(III)inamide-GDP = adenosylcob(III)alamin 5'-phosphate + GMP + H(+) [RHEA:23560]
  Cofactors: Mg(2+)
  Location: Cell membrane; Multi-pass membrane protein
  Evidence for the pathway: by sequence model
